Calzone2008_Rb (BioModels MODEL4132046015) (part 1 of 3)

Publication: PMID 18319725

Compartments: default; nucleole; nucleus; cell; genes

Species
- APC/CDC20: symbol s739; complex; in nucleus; initial 0
- HDAC1: symbol s19; protein; in nucleus; initial 0
- pRB* [nucleus]: symbol s7; protein; initial 0
- pRB* (phosphorylated, phosphorylated, phosphorylated) [nucleus]: symbol s9; protein; initial 0. Inhibition of E2F binding by phosphorylation at several of the 7 C-terminal sites or at one of the two serines 807 and 811. PMID : 9315635
- EP300: symbol s220; protein; in nucleus; initial 0
- CREBBP: symbol s221; protein; in nucleus; initial 0
- DP1* (phosphorylated) [nucleus]: symbol s240; protein; initial 0
- DP1* [cell]: symbol s338; protein; initial 0
- DP1* [nucleus]: symbol s345; protein; initial 0
- ATR: symbol s378; protein; in nucleus; initial 0
- CHEK2 (phosphorylated) [nucleus]: symbol s377; protein; initial 0
- ATM (phosphorylated) [nucleus]: symbol s390; protein; initial 0
- p14ARF* [nucleus]: symbol s428; protein; initial 0
- a22_degraded: symbol s557; degraded; in nucleus; initial 0
- TOPBP1 [nucleus]: symbol s616; protein; initial 0
- PCAF: symbol s623; protein; in nucleus; initial 0
- TFIIH*: symbol s631; protein; in nucleus; initial 0
- sa376_degraded: symbol s632; degraded; in nucleus; initial 0
- E2F1 [nucleus]: symbol s11; protein; initial 0
- E2F1 (phosphorylated, acetylated) [nucleus]: symbol s21; protein; initial 0
- E2F1 (phosphorylated) [nucleus]: symbol s266; protein; initial 0
- E2F1 (phosphorylated) [nucleus]: symbol s629; protein; initial 0
- pRB*/E2F1/DP1* [nucleus]: symbol s712; complex; initial 0
- E2F1/DP1* [nucleus]: symbol s713; complex; initial 0
- E2F1/DP1* [nucleus]: symbol s715; complex; initial 0. active form
- E2F1/DP1*/PCAF [nucleus]: symbol s716; complex; initial 0
- pRB*/E2F1/DP1* [nucleus]: symbol s717; complex; initial 0
- cyclin A2*/CDK2 [nucleus]: symbol s718; complex; initial 0
- E2F1/DP1* [nucleus]: symbol s726; complex; initial 0
- E2F1/DP1*/PCAF [nucleus]: symbol s728; complex; initial 0
- E2F1/p14ARF* [nucleus]: symbol s729; complex; initial 0
- p14ARF*/DP1* [nucleole]: symbol s735; complex; initial 0
- E2F1/DP1* [nucleus]: symbol s736; complex; initial 0
- E2F1/DP1*/TopBP1: symbol s737; complex; in nucleus; initial 0
- p130* [cell]: symbol s2; protein; initial 0
- p130* (phosphorylated) [nucleus]: symbol s3; protein; initial 0. Shuttling of p130 between the nucleus and cytoplasm PMID: 11756542
- SUV39H1: symbol s222; protein; in nucleus; initial 0
- p107* [nucleus]: symbol s23; protein; initial 0
- p107* (phosphorylated) [nucleus]: symbol s265; protein; initial 0
- SWI/SNF [nucleus]: symbol s276; protein; initial 0
- DP2* [cell]: symbol s336; protein; initial 0
- E2F4 [cell]: symbol s337; protein; initial 0
- E2F4 [nucleus]: symbol s349; protein; initial 0
- DP2* [nucleus]: symbol s350; protein; initial 0
- a7_degraded: symbol s484; degraded; in nucleus; initial 0
- SIN3B: symbol s618; protein; in nucleus; initial 0
- p107*/E2F4/DP2* [nucleus]: symbol s677; complex; initial 0
- Sin3B/HDAC1: symbol s680; complex; in nucleus; initial 0
- p130*/E2F4/DP2* [nucleus]: symbol s681; complex; initial 0
- p130*/E2F4/DP2* [cell]: symbol s682; complex; initial 0
- E2F4/DP2* [cell]: symbol s683; complex; initial 0
- E2F4/DP2* [nucleus]: symbol s688; complex; initial 0
- p107*/E2F4/DP2* [nucleus]: symbol s689; complex; initial 0
- p130*/E2F4/DP2*/_br_Sin3B/HDAC1/SUV39H1 [nucleus]: symbol s690; complex; initial 0
- p130*/E2F4/DP2*/_br_Sin3B/HDAC1/SUV39H1 [nucleus]: symbol s691; complex; initial 0
- pRB*/E2F1/DP1*/SWI/SNF/HDAC1 [nucleus]: symbol s700; complex; initial 0
- cyclin A2*/CDK2 [nucleus]: symbol s719; complex; initial 0
- cyclin E1*/CDK2 [nucleus]: symbol s723; complex; initial 0
- cyclin D1*/CDK6/CDKN1B [nucleus]: symbol s724; complex; initial 0
- cyclin D1*/CDK4/CDKN1B [nucleus]: symbol s725; complex; initial 0
- cyclin D1*/CDK6/CDKN1A: symbol s776; complex; in nucleus; initial 0
- cyclin D1*/CDK4/CDKN1A: symbol s781; complex; in nucleus; initial 0
- PP1: symbol s158; protein; in nucleus; initial 0
- HP1gamma*: symbol s141; protein; in nucleus; initial 0
- SWI/SNF (phosphorylated) [nucleus]: symbol s335; protein; initial 0
- pRB*/E2F1/DP1*/SWI/SNF/_br_HDAC1/SUV39H1/HP1gamma*: symbol s693; complex; in nucleus; initial 0
- SUV39H1/_br_HP1gamma*: symbol s695; complex; in nucleus; initial 0
- pRB*/E2F1/DP1*/SWI/SNF/HDAC1 [nucleus]: symbol s696; complex; initial 0
- pRB*/E2F1/DP1*/SWI/SNF: symbol s697; complex; in nucleus; initial 0
- SWI/SNF/HDAC1/SUV39H1/_br_pRB*/E2F1/DP1*: symbol s699; complex; in nucleus; initial 0
- cyclin C*/CDK3: symbol s714; complex; in nucleus; initial 0
- E2F6 [cell]: symbol s16; protein; initial 0
- EPC1: symbol s84; protein; in nucleus; initial 0
- EZH2 [nucleus]: symbol s85; protein; initial 0
- EHMT1: symbol s144; protein; in nucleus; initial 0
- E2F8 [nucleus]: symbol s198; protein; initial 0
- MGA: symbol s139; protein; in nucleus; initial 0
- MAX: symbol s140; protein; in nucleus; initial 0
- BAT8: symbol s143; protein; in nucleus; initial 0
- EED [nucleus]: symbol s580; protein; initial 0
- E2F6/DP1*/EPC1: symbol s665; complex; in nucleus; initial 0
- E2F6/DP1*/EPC1/EZH2/EED: symbol s667; complex; in nucleus; initial 0
- E2F6/EPC1/Sin3B/EZH2/DP1*/EED: symbol s668; complex; in nucleus; initial 0
- RYBP/RING1/MEL-18*/_br_PHC1/BMI1*/E2F6/DP2*: symbol s669; complex; in nucleus; initial 0
- RYBP/RING1/BMI1*/_br_MEL-18*/PHC1: symbol s671; complex; in nucleus; initial 0
- E2F6/DP2* [nucleus]: symbol s672; complex; initial 0
- HP1gamma*/BAT8/EHMT1/_br_DP1*/MGA/E2F6/MAX: symbol s674; complex; in nucleus; initial 0
- E2F6/MAX/DP1*/MGA/BAT8/EHMT1: symbol s675; complex; in nucleus; initial 0
- E2F6/DP1*/MAX/MGA: symbol s676; complex; in nucleus; initial 0
- MAX/MGA: symbol s678; complex; in nucleus; initial 0
- E2F6/DP2* [cell]: symbol s679; complex; initial 0
- E2F6/DP1* [cell]: symbol s684; complex; initial 0
- CDK6: symbol s32; protein; in cell; initial 0. Like CDK4, CDK6 has first to be folded by HSP90 and CDC37 before being able to bind D-type cyclins. PMID: 10385618 PMID: 10498883
- SERTAD1: symbol s433; protein; in cell; initial 0
- p16INK4a*: symbol s430; protein; in cell; initial 0
- CDK4 [cell]: symbol s37; protein; initial 0
- CDK4 (don't care) [cell]: symbol s615; protein; initial 0. The native protein is first correctly folded by HSP90 and CDC37 before being able to bind to the D-type cyclins. PMID: 10385618 PMID: 10498883 (NF = non folded)
- p15INK4b*: symbol s660; protein; in cell; initial 0
- CDK4/CDKN2B: symbol s762; complex; in cell; initial 0
- CDK4/p16INK4a*: symbol s763; complex; in cell; initial 0
- CDK6/p16INK4a*: symbol s764; complex; in cell; initial 0
- CDK6/CDKN2B: symbol s766; complex; in cell; initial 0
- GSK3B [nucleus]: symbol s419; protein; initial 0
- cyclin D1* [cell]: symbol s33; protein; initial 0
- HSP90 [cell]: symbol s472; protein; initial 0. molecular chaperone protein.
- HSP90 [cell]: symbol s475; protein; initial 0
- CDC37: symbol s474; protein; in cell; initial 0. Targets HSP90 to CDK4
- cyclin D1* (phosphorylated) [cell]: symbol s523; protein; initial 0
- a838_degraded: symbol s524; degraded; in cell; initial 0
- p27Kip1* [nucleus]: symbol s645; protein; initial 0
- CDK6/cyclin D1* [nucleus]: symbol s747; complex; initial 0
- cyclin D1*/CDK6/CDKN1B [nucleus]: symbol s750; complex; initial 0
- cyclin D1*/CDK4/CDKN1B [nucleus]: symbol s751; complex; initial 0
- cyclin D1*/CDK4 [nucleus]: symbol s753; complex; initial 0
- CDK6/cyclin D1* [nucleus]: symbol s754; complex; initial 0
- cyclin D1*/CDK4 [nucleus]: symbol s755; complex; initial 0
- CDK6/cyclin D1* [cell]: symbol s756; complex; initial 0
- cyclin D1*/CDK4 [cell]: symbol s757; complex; initial 0
- CDC37/HSP90/CDK4: symbol s758; complex; in cell; initial 0
- CDK4/CDC37: symbol s759; complex; in cell; initial 0
- CDC37/HSP90: symbol s760; complex; in cell; initial 0
- cyclin D1*/CDK4 [cell]: symbol s761; complex; initial 0
- CDK6/cyclin D1* [cell]: symbol s765; complex; initial 0
- cyclin B1* [cell]: symbol s28; protein; initial 0
- WEE1 [nucleus]: symbol s411; protein; initial 0
- CDC2 [cell]: symbol s27; protein; initial 0
- PKMYT1 [cell]: symbol s485; protein; initial 0
- PKMYT1 (phosphorylated) [cell]: symbol s503; protein; initial 0
- CDC20 [nucleus]: symbol s534; protein; initial 0
- CDC20 (phosphorylated) [nucleus]: symbol s536; protein; initial 0
- cyclin B1* [nucleus]: symbol s541; protein; initial 0
- a871_degraded: symbol s543; degraded; in nucleus; initial 0
- CDC2 (phosphorylated) [nucleus]: symbol s633; protein; initial 0
- CDC2 [nucleus]: symbol s634; protein; initial 0
- cyclin B1*/CDC2 [nucleus]: symbol s743; complex; initial 0
- cyclin B1*/CDC2 [nucleus]: symbol s744; complex; initial 0
- cyclin B1*/CDC2 [nucleus]: symbol s745; complex; initial 0
- CDC2/cyclin B1* [nucleus]: symbol s746; complex; initial 0
- cyclin B1*/CDC2 [nucleus]: symbol s748; complex; initial 0
- CDK7/cyclin H*/MNAT1 [nucleus]: symbol s749; complex; initial 0
- CDC2/cyclin B1* [cell]: symbol s767; complex; initial 0
- cyclin B1*/CDC2 [cell]: symbol s768; complex; initial 0
- CDC2/cyclin B1* [cell]: symbol s769; complex; initial 0
- cyclin B1*/CDC2 [cell]: symbol s770; complex; initial 0
- CDC25C [cell]: symbol s506; protein; initial 0
- CDC25C [nucleus]: symbol s507; protein; initial 0. Inactivated by CHEK1 and CHEK2 PMID: 12478465
- CDC25C (phosphorylated) [nucleus]: symbol s800; protein; initial 0
- cyclin A2* [nucleus]: symbol s30; protein; initial 0
- CDK2 [nucleus]: symbol s31; protein; initial 0
- GSK3B (phosphorylated) [nucleus]: symbol s417; protein; initial 0
- AKT1: symbol s418; protein; in nucleus; initial 0. UNIPROT: P31749 Q6ZS54 P55010 Q9BV07 Q9BWB6 Q6ZMW5 O15040 Q8TBZ3 P31749
- CDK2 (phosphorylated) [nucleus]: symbol s528; protein; initial 0
- a852_degraded: symbol s532; degraded; in nucleus; initial 0
- cyclin E1* [nucleus]: symbol s29; protein; initial 0
- cyclin E1* (phosphorylated) [nucleus]: symbol s529; protein; initial 0
- a38_degraded: symbol s539; degraded; in nucleus; initial 0
- CDH1: symbol s535; protein; in nucleus; initial 0
- FZR1 (phosphorylated): symbol s540; protein; in nucleus; initial 0
- p27Kip1* (phosphorylated) [nucleus]: symbol s646; protein; initial 0
- p27Kip1* (phosphorylated) [nucleus]: symbol s647; protein; initial 0
- cyclin E1*/CDK2 [nucleus]: symbol s721; complex; initial 0
- cyclin E1*/CDK2 [nucleus]: symbol s722; complex; initial 0
- APC/FZR1: symbol s738; complex; in nucleus; initial 0
- CDK2/cyclin A2*/CDKN1B: symbol s740; complex; in nucleus; initial 0
- CDK2/cyclin E1*: symbol s741; complex; in nucleus; initial 0
- CDK2/cyclin E1*/CDKN1B: symbol s742; complex; in nucleus; initial 0
- APC: symbol s533; protein; in nucleus; initial 0
- CDC14: symbol s544; protein; in nucleus; initial 0
- CDK3: symbol s173; protein; in nucleus; initial 0
- cyclin C*: symbol s172; protein; in nucleus; initial 0
- MNAT1: symbol s403; protein; in nucleus; initial 0
- cyclin H*: symbol s401; protein; in nucleus; initial 0
- CDK7: symbol s402; protein; in nucleus; initial 0
- CDK7/cyclin H*/MNAT1 [nucleus]: symbol s752; complex; initial 0
- a701_degraded: symbol s483; degraded; in nucleus; initial 0
- p27Kip1* (phosphorylated) [cell]: symbol s648; protein; initial 0
- PCNA [nucleus]: symbol s545; protein; initial 0
- PCNA/CDKN1A: symbol s771; complex; in nucleus; initial 0
- cyclin E1*/CDK2/CDKN1A: symbol s787; complex; in nucleus; initial 0
- cyclin A2*/CDK2/CDKN1A: symbol s788; complex; in nucleus; initial 0
- cyclin B1*/CDC2/CDKN1A: symbol s798; complex; in nucleus; initial 0
- ATM [nucleus]: symbol s206; protein; initial 0. UNIPROT: Q13315 O00631 Q14964 Q8TDS3 Q8NG43 Q6TZ07 Q8NG45 Q8NG44 Q6TZ08 Q8NG42 Q8TDS2 Q5XKH5 Q6P7P1 Q8TDS0 Q96QM9 Q68DE6 Q7KYL7 Q8TDS1 O95727 Q6IRX2 Q9UPF7 P06401 Q12758 Q9NP02 Q9UCX7 Q13315 O15429 Q16551 Q93007 Q9BZC6 Q93034 O14766
- NBS1 [nucleus]: symbol s380; protein; initial 0
- NBS1 (phosphorylated) [nucleus]: symbol s425; protein; initial 0
- p53* [nucleus]: symbol s379; protein; initial 0
- p53* (phosphorylated) [nucleus]: symbol s381; protein; initial 0
- p53* (phosphorylated, phosphorylated) [nucleus]: symbol s382; protein; initial 0
- a895_degraded: symbol s558; degraded; in cell; initial 0
- ATM/NBS1: symbol s727; complex; in nucleus; initial 0
- p14ARF*/DP1* [nucleus]: symbol s730; complex; initial 0
- p53*/MDM2 [nucleus]: symbol s731; complex; initial 0
- p14ARF*/MDM2 [nucleus]: symbol s732; complex; initial 0
- p14ARF*/MDM2 [nucleole]: symbol s733; complex; initial 0
- CDC25C (phosphorylated, phosphorylated) [nucleus]: symbol s547; protein; initial 0. Needs verification: which form of CDC25 gets phosphorylated on Ser216 by Chek1,2???
- E2F1/p14ARF* [nucleole]: symbol s962; complex; initial 0
- E2F5: symbol s971; protein; in nucleus; initial 0
- E2F8 [nucleus]: symbol s38; protein; initial 0
- E2F6 [nucleus]: symbol s1115; protein; initial 0
- CDC25C (phosphorylated, phosphorylated) [cell]: symbol s1116; protein; initial 0. Needs verification: which form of CDC25 gets phosphorylated on Ser216 by Chek1,2???
- WEE1 (phosphorylated) [nucleus]: symbol s1117; protein; initial 0
- p53* [cell]: symbol s1123; protein; initial 0
- p53*/MDM2 [cell]: symbol s1127; complex; initial 0
- CDKN3: symbol s663; protein; in nucleus; initial 0
- CHEK2 [nucleus]: symbol s207; protein; initial 0
- E2F cofactors: symbol s1273; unknown; in cell; initial 0
- E2F1 [genes]: symbol s1274; gene; initial 0
- E2F3: symbol s1275; gene; in genes; initial 0
- E2F6 [genes]: symbol s1276; gene; initial 0
- E2F7 [genes]: symbol s1277; gene; initial 0
- E2F2: symbol s1278; gene; in genes; initial 0
- MCM6: symbol s1279; gene; in genes; initial 0
- KPNA2: symbol s1280; gene; in genes; initial 0
- CDC20 [genes]: symbol s1281; gene; initial 0
- BUB1: symbol s1282; gene; in genes; initial 0
- RBBP8: symbol s1283; gene; in genes; initial 0
- RBBP4: symbol s1284; gene; in genes; initial 0
- PNRC2: symbol s1285; gene; in genes; initial 0
- PMAIP1: symbol s1286; gene; in genes; initial 0
- PCNA [genes]: symbol s1287; gene; initial 0
- p14ARF* [genes]: symbol s1288; gene; initial 0
- NPAT: symbol s1289; gene; in genes; initial 0
- MXD3: symbol s1290; gene; in genes; initial 0
- MYB: symbol s1291; gene; in genes; initial 0
- MCM10: symbol s1292; gene; in genes; initial 0
- MCM3: symbol s1293; gene; in genes; initial 0
- MCL1: symbol s1294; gene; in genes; initial 0
- MCAM: symbol s1295; gene; in genes; initial 0
- LGALS1: symbol s1296; gene; in genes; initial 0
- JMY: symbol s1297; gene; in genes; initial 0
- ISYNA1: symbol s1298; gene; in genes; initial 0
- GMNN: symbol s1299; gene; in genes; initial 0
- EZH2 [genes]: symbol s1300; gene; initial 0
- EED [genes]: symbol s1301; gene; initial 0
- Cox IV*: symbol s1302; gene; in genes; initial 0
- carboxylesterase*: symbol s1303; gene; in genes; initial 0
- CDKN2C: symbol s1304; gene; in genes; initial 0
- p21Cip* [genes]: symbol s1305; gene; initial 0
- CDC2 [genes]: symbol s1306; gene; initial 0
- CCND3: symbol s1308; gene; in genes; initial 0
- cyclin A2* [genes]: symbol s1309; gene; initial 0
- CBX5: symbol s1310; gene; in genes; initial 0
- BCL2L11: symbol s1311; gene; in genes; initial 0
- BBC3: symbol s1312; gene; in genes; initial 0
- AXIN2: symbol s1313; gene; in genes; initial 0
- ATP5J: symbol s1314; gene; in genes; initial 0
- APAF1: symbol s1315; gene; in genes; initial 0
- ACTN4: symbol s1316; gene; in genes; initial 0
- ACTG1: symbol s1317; gene; in genes; initial 0
- ESR1: symbol s1318; gene; in genes; initial 0
- CSDA: symbol s1319; gene; in genes; initial 0
- RAD51AP1: symbol s1320; gene; in genes; initial 0
- MYBL2: symbol s1321; gene; in genes; initial 0
- HRK: symbol s1322; gene; in genes; initial 0
- FSHR: symbol s1323; gene; in genes; initial 0
- DIRAS3: symbol s1324; gene; in genes; initial 0
- CHEK2 [genes]: symbol s1325; gene; initial 0
- E2F6 cofactors: symbol s1326; unknown; in cell; initial 0. Needs verification: which form of CDC25 gets phosphorylated on Ser216 by Chek1,2???
- E2F4 cofactors: symbol s1327; unknown; in cell; initial 0
- E2F8 [genes]: symbol s1328; gene; initial 0
- p180*: symbol s1329; gene; in genes; initial 0
- MYC: symbol s1330; gene; in genes; initial 0
- GAB2: symbol s1331; gene; in genes; initial 0
- FHIT: symbol s1332; gene; in genes; initial 0
- FGFR2: symbol s1333; gene; in genes; initial 0
- EXOSC8: symbol s1334; gene; in genes; initial 0
- EIF2AK2: symbol s1335; gene; in genes; initial 0
- DNMT1: symbol s1336; gene; in genes; initial 0
- DDX11: symbol s1337; gene; in genes; initial 0
- CNAP1: symbol s1338; gene; in genes; initial 0
- CDT1: symbol s1339; gene; in genes; initial 0
- CDC25A: symbol s1340; gene; in genes; initial 0
- CASP9: symbol s1341; gene; in genes; initial 0
- BRCA1: symbol s1342; gene; in genes; initial 0
- BIRC5: symbol s1343; gene; in genes; initial 0
- AURKB: symbol s1344; gene; in genes; initial 0
- RAD54L: symbol s1345; gene; in genes; initial 0
- PSMA4: symbol s1346; gene; in genes; initial 0
- PRKDC: symbol s1347; gene; in genes; initial 0
- POLA: symbol s1348; gene; in genes; initial 0
- PLK1: symbol s1349; gene; in genes; initial 0
- NEK2: symbol s1350; gene; in genes; initial 0
- MTHFD1: symbol s1351; gene; in genes; initial 0
- MSH2: symbol s1352; gene; in genes; initial 0
- MRPL27: symbol s1353; gene; in genes; initial 0
- MLH1: symbol s1354; gene; in genes; initial 0
- METAP2: symbol s1355; gene; in genes; initial 0
- MCM5: symbol s1356; gene; in genes; initial 0
- MAD2L1: symbol s1357; gene; in genes; initial 0
- PTGS2: symbol s1358; gene; in genes; initial 0
- MELK: symbol s1360; gene; in genes; initial 0
- CDC6: symbol s1361; gene; in genes; initial 0
- cyclin B1* [genes]: symbol s1362; gene; initial 0
- CASP8: symbol s1363; gene; in genes; initial 0
- CASP7: symbol s1364; gene; in genes; initial 0
- SIP*: symbol s1365; gene; in genes; initial 0
- RBM25: symbol s1366; gene; in genes; initial 0
- PFKFB*: symbol s1367; gene; in genes; initial 0
- BCL2: symbol s1368; gene; in genes; initial 0
- E2F5 cofactors: symbol s1369; unknown; in cell; initial 0
- E2F7 cofactors: symbol s1370; unknown; in cell; initial 0
- E2F8 cofactors: symbol s1371; unknown; in cell; initial 0
- ECE1B: symbol s1372; gene; in genes; initial 0
- CCNB2: symbol s1373; gene; in genes; initial 0
- RPL8: symbol s1375; gene; in genes; initial 0
- RPA2: symbol s1376; gene; in genes; initial 0
- PPP1R13B: symbol s1377; gene; in genes; initial 0
- PPARG: symbol s1378; gene; in genes; initial 0
- DHFR: symbol s1380; gene; in genes; initial 0
- CYC: symbol s1381; gene; in genes; initial 0
- CASP3: symbol s1382; gene; in genes; initial 0
- ASK: symbol s1383; gene; in genes; initial 0
- RQCD1: symbol s1384; gene; in genes; initial 0
- RFC5: symbol s1385; gene; in genes; initial 0
- KNTC2: symbol s1386; gene; in genes; initial 0
- JPH2: symbol s1387; gene; in genes; initial 0
- HOXA3: symbol s1388; gene; in genes; initial 0
- FGFR1: symbol s1389; gene; in genes; initial 0
- FBXO5: symbol s1390; gene; in genes; initial 0
- DRF1: symbol s1391; gene; in genes; initial 0
- CSTF3: symbol s1392; gene; in genes; initial 0
- CSTF1: symbol s1393; gene; in genes; initial 0
- CHEK1 [genes]: symbol s1394; gene; initial 0
- BTRC: symbol s1395; gene; in genes; initial 0
- BARD1: symbol s1396; gene; in genes; initial 0
- ACR: symbol s1397; gene; in genes; initial 0
- ECE1C: symbol s1398; gene; in genes; initial 0
- SERPINE1: symbol s1399; gene; in genes; initial 0
- RRM1: symbol s1400; gene; in genes; initial 0
- p68*: symbol s1401; gene; in genes; initial 0
- RPL32: symbol s1402; gene; in genes; initial 0
- CLSPN: symbol s1403; gene; in genes; initial 0
- PBK: symbol s1404; gene; in genes; initial 0
- ATM [genes]: symbol s1407; gene; initial 0
- E2F Family: symbol s1412; unknown; in cell; initial 0
- E2F7 [nucleus]: symbol s1414; protein; initial 0
- TP53: symbol s1415; gene; in genes; initial 0
- TK1: symbol s1417; gene; in genes; initial 0
- Cyclin E*: symbol s1418; gene; in genes; initial 0
- TP73: symbol s1426; gene; in genes; initial 0
- uPA: symbol s1428; gene; in genes; initial 0
- ECE1: symbol s1431; gene; in genes; initial 0
- RRM2: symbol s1405; gene; in genes; initial 0
- MCM7: symbol s1406; gene; in genes; initial 0
- CCNE1: symbol s1374; gene; in genes; initial 0
- H19: symbol s1379; gene; in genes; initial 0
- MYCN: symbol s1359; gene; in genes; initial 0
- FOXO1: symbol s1419; gene; in genes; initial 0
- FOXO3a: symbol s1433; gene; in genes; initial 0
- p27Kip*: symbol s1432; gene; in genes; initial 0
- MCM8: symbol s1420; gene; in genes; initial 0
- miR-17-92 : symbol s1421; gene; in genes; initial 0
- NRP1: symbol s1429; gene; in genes; initial 0
- PAC1: symbol s1423; gene; in genes; initial 0
- SKP2: symbol s1424; gene; in genes; initial 0
- SNRPE: symbol s1416; gene; in genes; initial 0
- SIVA: symbol s1434; gene; in genes; initial 0
- SLC3A2: symbol s1435; gene; in genes; initial 0
- SLC25A14: symbol s1436; gene; in genes; initial 0
- SNX19: symbol s1437; gene; in genes; initial 0
- SOAT2: symbol s1438; gene; in genes; initial 0
- SPAG7: symbol s1439; gene; in genes; initial 0
- SRPR: symbol s1440; gene; in genes; initial 0
- SSR4: symbol s1441; gene; in genes; initial 0
- SUZ12: symbol s1442; gene; in genes; initial 0
- STMN1: symbol s1443; gene; in genes; initial 0
- THEM2: symbol s1444; gene; in genes; initial 0
- TP53INP1: symbol s1445; gene; in genes; initial 0
- TP53BP2: symbol s1446; gene; in genes; initial 0
- TOPBP1 [genes]: symbol s1447; gene; initial 0
- TOP2A: symbol s1448; gene; in genes; initial 0
- UHRF1: symbol s1449; gene; in genes; initial 0
- UBB: symbol s1450; gene; in genes; initial 0
- TUBA3: symbol s1451; gene; in genes; initial 0
- TRIM55: symbol s1452; gene; in genes; initial 0
- TYMS: symbol s1453; gene; in genes; initial 0
- WWOX: symbol s1454; gene; in genes; initial 0
- ZNF83: symbol s1455; gene; in genes; initial 0
- ZNF451: symbol s1457; gene; in genes; initial 0
- WDR36: symbol s1459; gene; in genes; initial 0
- UXT: symbol s1461; gene; in genes; initial 0
- BMI1: symbol s1463; gene; in genes; initial 0
- CDCA4: symbol s1464; gene; in genes; initial 0
- CDCA7: symbol s1466; gene; in genes; initial 0
- PURALPHA: symbol s1468; gene; in genes; initial 0
- MDM2 [nucleus]: symbol s421; protein; initial 0
- MDM2 (phosphorylated) [nucleus]: symbol s424; protein; initial 0
- MDM2 [cell]: symbol s1128; protein; initial 0
- CHEK1 [nucleus]: symbol s391; protein; initial 0
- CHEK1 (phosphorylated, phosphorylated) [nucleus]: symbol s392; protein; initial 0. ATR phosphorylate Ser-317 and Ser-345
- p57KIP2*: symbol s1130; protein; in nucleus; initial 0
- p18INK4c*: symbol s1469; protein; in nucleus; initial 0
- p19INK4d*: symbol s1470; protein; in nucleus; initial 0
- TERT: symbol s1425; gene; in genes; initial 0
- RBL1: symbol s1408; gene; in genes; initial 0. also p107*
- UDG1A: symbol s1427; gene; in genes; initial 0
- BRD7: symbol s1462; gene; in genes; initial 0
- p21Cip* (phosphorylated) [nucleus]: symbol s1099; protein; initial 0
- p21Cip* (phosphorylated) [cell]: symbol s1100; protein; initial 0
- p21Cip* (phosphorylated) [nucleus]: symbol s655; protein; initial 0
- p21Cip* [nucleus]: symbol s1471; protein; initial 0
- cyclin A2*/CDK2/p107: symbol s1476; complex; in nucleus; initial 0
- cyclin A2*/CDK2/p130: symbol s1481; complex; in nucleus; initial 0
- cyclin E1*/CDK2/p130: symbol s1486; complex; in nucleus; initial 0
- cyclin E1*/CDK2/p107: symbol s1487; complex; in nucleus; initial 0
- E2F3_alone: symbol s1411; protein; in cell; initial 0
- E2F1_alone: symbol s1410; protein; in cell; initial 0
- E2F2_alone: symbol s1409; protein; in cell; initial 0
- E2F6/DP1* [nucleus]: symbol s1492; complex; initial 0

Reactions
1. re2 (transport): DP1* [cell] => DP1* [nucleus]
   catalyst: E2F1 [nucleus]
   PMID: 8832394
2. re55 (heterodimer association): E2F1/DP1* [nucleus] (s715) + PCAF => E2F1/DP1*/PCAF [nucleus] (s716)
3. re60 (heterodimer association): E2F1 [nucleus] + DP1* [nucleus] => E2F1/DP1* [nucleus] (s713)
4. re64: E2F1/DP1* [nucleus] (s713) => E2F1/DP1* [nucleus] (s715)
   catalysts: EP300, CREBBP, PCAF
   Acetylation of E2F1 (or activators E2Fs) on 3 lysine residues by PCAF increases its DNA-binding activity, stabilizes the protein and stimulates its transactivation potentiel. PMID: 15126619 Stabilisation of E2F1 by acetylation of Lys-117, Lys-120 and Lys-125 by PCAF and, to a lesser extent, p300 acetyltransferases. PMID: 15123636 Acetylated lysines on E2F1 are conserved and acetylated on E2F2 and E2F3. Acetylation by p300/CBP. PMID: 10753885
5. re86: E2F1/DP1*/PCAF [nucleus] (s716) => E2F1/DP1*/PCAF [nucleus] (s728)
   catalyst: cyclin A2*/CDK2 [nucleus] (s718)
   Phosphorylation of E2F1 leads to the end of transcription stimulation. PMID: 15840440 Phosphorylation of DP-1 induce the diminution of the binding of E2F to the DNA (leading to the end of its activation). PMID: 15133492 PMID: 9556498 PMID: 15123636 Phosphorylation of both DP-1 and E2F1 PMID: 16135794 Phosphorylation of E2F-1, 2, 3a and 3b by cyclin A/CDK2 induce E2F degradation. PMID: 11980909 Phosphorylation of E2F1 on Ser-375 increases its binding affinity for pRb. PMID: 16213134
6. re87 (dissociation): E2F1/DP1*/PCAF [nucleus] (s728) => PCAF + E2F1 (phosphorylated, acetylated) [nucleus] + DP1* (phosphorylated) [nucleus]
   PMID: 15840440 PMID: 15133492
7. re97 (heterodimer association): E2F1/DP1* [nucleus] (s713) + pRB* [nucleus] => pRB*/E2F1/DP1* [nucleus] (s712)
8. re98: E2F1 (phosphorylated, acetylated) [nucleus] => E2F1 (phosphorylated) [nucleus] (s266)
   catalyst: HDAC1
   E2F1 deacetylated by pRB/HDAC PMID: 15126619 Deacetylation by HDAC1 PMID: 10753885
9. re99: E2F1 (phosphorylated) [nucleus] (s266) => E2F1 [nucleus]
10. re100: DP1* (phosphorylated) [nucleus] => DP1* [nucleus]
11. re139 (heterodimer association): E2F1/DP1* [nucleus] (s736) + TOPBP1 [nucleus] => E2F1/DP1*/TopBP1
   Upon DNA damage and ATM phosphorylation, the transcriptional activity, the apoptotic and the S phase-inducing activites of E2F1 are inhibited by binding to TopBP1 (inhibition RB-independant). Induce damage repair. PMID: 15838517 PMID: 12697828
12. re271 (heterodimer association): DP1* [cell] + p14ARF* [nucleus] => p14ARF*/DP1* [nucleus]
   Competition between ARF and E2F1 to bind DP1. PMID: 16135794 ARF relocalize DP1 from the cytoplasm to the nucleolus PMID: 12446760
13. re275 (heterodimer association): E2F1 [nucleus] + p14ARF* [nucleus] => E2F1/p14ARF* [nucleus]
   E2F1 sequestrated by ARF in the nucleolus. PMID: 16135794 PMID: 12446760
14. re276: E2F1 [nucleus] => a22_degraded
   catalyst: p14ARF* [nucleus]
   p14ARF induce the degradation of E2F1, E2F2 and E2F3 via the proteasome PMID: 11274364
15. re291 (dissociation): pRB*/E2F1/DP1* [nucleus] (s717) => pRB* (phosphorylated, phosphorylated, phosphorylated) [nucleus] + E2F1/DP1* [nucleus] (s713)
16. re292: E2F1/DP1* [nucleus] (s715) => E2F1/DP1* [nucleus] (s713)
   catalyst: HDAC1
   PMID: 10753885
17. re317: E2F1 [nucleus] => E2F1 (phosphorylated) [nucleus] (s629)
   catalyst: TFIIH*
   Phosphorylation at the Ser-403 in S phase by the TFIIH kinase targets E2F1 for its rapid ubiquitination and degradation through the ubiquitin-proteasome pathway. PMID: 15123636 Phosphorylation at Ser-403 and Thr-433 by the basal TF TFHII triggers E2F1 degradation. PMID: 16213134
18. re318: E2F1 (phosphorylated) [nucleus] (s629) => sa376_degraded
   Degradation depends upon ubiquitination. E3: F-box protein p45Skp2 PMID: 16213134
19. re8 (transport): p130*/E2F4/DP2* [cell] => p130*/E2F4/DP2* [nucleus]
   E2F4 does not possess the NLS (nuclear localisation signal). Translocation in the nucleus only when bound to DP2 and/or p130/p107. Located in the nucleus only during G0 and G1. PMID: 9372959 PMID: 11959842
20. re31 (heterodimer association): HDAC1 + SIN3B => Sin3B/HDAC1
   PMID: 10964686
21. re91 (heterodimer association): E2F4/DP2* [nucleus] + p107* [nucleus] => p107*/E2F4/DP2* [nucleus] (s689)
   PMID: 15231644
22. re92: p107*/E2F4/DP2* [nucleus] (s689) => p107*/E2F4/DP2* [nucleus] (s677)
   catalysts: cyclin D1*/CDK6/CDKN1B [nucleus] (s724), cyclin D1*/CDK4/CDKN1B [nucleus] (s725), cyclin D1*/CDK4/CDKN1A, cyclin D1*/CDK6/CDKN1A
   PMID: 12006580
23. re94 (dissociation): p107*/E2F4/DP2* [nucleus] (s677) => p107* (phosphorylated) [nucleus] + DP2* [nucleus] + E2F4 [nucleus]
24. re95 (transport): E2F4 [nucleus] => E2F4 [cell]
   relatively low nuclear levels of E2F4 is maintained by efficient CRM1-dependent nuclear export. PMID: 11158323 E2F-5 is exported from the nucleus through leptomycin B-sensitive, CRM1-mediated transport, through a region corresponding to amino acid residues 130-154. PMID: 12089160
25. re96 (transport): DP2* [nucleus] => DP2* [cell]
26. re112 (heterodimer association): HDAC1 + pRB*/E2F1/DP1* [nucleus] (s712) + SWI/SNF [nucleus] => pRB*/E2F1/DP1*/SWI/SNF/HDAC1 [nucleus] (s700)
   PMID: 15126619 PMID: 15838516 The recruitment of SWI/SNF seems to be necessary for the recrutement de HDAC1 PMID: 11420729 PMID: 15105433
27. re197: p130* (phosphorylated) [nucleus] => a7_degraded
   Degradation via the ubiquitin-proteasome system. PMID: 10773440 Degradation via SCF(SKP2) (=SKP1-Culin1-SKP2) PMID: 12717421
28. re222 (heterodimer association): DP2* [cell] + E2F4 [cell] => E2F4/DP2* [cell]
29. re223 (heterodimer association): E2F4/DP2* [cell] + p130* [cell] => p130*/E2F4/DP2* [cell]
30. re288 (heterodimer association): Sin3B/HDAC1 + p130*/E2F4/DP2* [nucleus] + SUV39H1 => p130*/E2F4/DP2*/_br_Sin3B/HDAC1/SUV39H1 [nucleus] (s691)
   HDAC1 and Sin3B associate to the promoteurs via E2F4 and p130/p107 PMID: 11959842 HDAC1 and SUV39H1 associate to the promoteurs via E2F4 and p130/p107 PMID: 15769944
31. re289: p130*/E2F4/DP2*/_br_Sin3B/HDAC1/SUV39H1 [nucleus] (s691) => p130*/E2F4/DP2*/_br_Sin3B/HDAC1/SUV39H1 [nucleus] (s690)
   catalysts: cyclin E1*/CDK2 [nucleus] (s723), cyclin D1*/CDK6/CDKN1B [nucleus] (s724), cyclin D1*/CDK4/CDKN1B [nucleus] (s725), cyclin D1*/CDK6/CDKN1A, cyclin D1*/CDK4/CDKN1A
   PMID: 12006580
32. re290 (dissociation): p130*/E2F4/DP2*/_br_Sin3B/HDAC1/SUV39H1 [nucleus] (s690) => p130* (phosphorylated) [nucleus] + HDAC1 + SIN3B + SUV39H1 + E2F4/DP2* [nucleus]
   PMID: 12006580 PMID: 15769944
33. re35: pRB* (phosphorylated, phosphorylated, phosphorylated) [nucleus] => pRB* [nucleus]
   catalyst: PP1
   PMID: 8380224 PMID: 9315635 PMID: 10773440
34. re111 (heterodimer association): SUV39H1 + pRB*/E2F1/DP1*/SWI/SNF/HDAC1 [nucleus] (s700) => SWI/SNF/HDAC1/SUV39H1/_br_pRB*/E2F1/DP1*
   PMID: 11533237 PMID: 11484059 PMID: 15126619 PMID: 11420729 PMID: 15838516
35. re113 (heterodimer association): HP1gamma* + SWI/SNF/HDAC1/SUV39H1/_br_pRB*/E2F1/DP1* => pRB*/E2F1/DP1*/SWI/SNF/_br_HDAC1/SUV39H1/HP1gamma*
   The recruitment of SUV39H1 allows that of HP1 PMID: 11484059 PMID: 15126619 PMID: 11420729 PMID: 15838516